Pathway: oxidative phosphorylation
Organism: Saimiri ustus (Golden-backed squirrel monkey)

Class: Energy metabolism

Member: Cytochrome c oxidase subunit 4 isoform 1, mitochondrial, gene COX4I1, UniProt O46590
  Location: Mitochondrion inner membrane; Single-pass membrane protein
  Function: Component of the cytochrome c oxidase, the last enzyme in the mitochondrial electron transport chain which drives oxidative phosphorylation. The respiratory chain contains 3 multisubunit complexes succinate dehydrogenase (complex II, CII), ubiquinol-cytochrome c oxidoreductase (cytochrome b-c1 complex, complex III, CIII) and cytochrome c oxidase (complex IV, CIV), that cooperate to transfer electrons derived from NADH and succinate to molecular oxygen, creating an electrochemical gradient over the inner membrane that drives transmembrane transport and the ATP synthase. Cytochrome c oxidase is the component of the respiratory chain that catalyzes the reduction of oxygen to water. Electrons originating from reduced cytochrome c in the intermembrane space (IMS) are transferred via the dinuclear copper A center (CU(A)) of subunit 2 and heme A of subunit 1 to the active site in subunit 1, a binuclear center (BNC) formed by heme A3 and copper B (CU(B)). The BNC reduces molecular oxygen to 2 water molecules using 4 electrons from cytochrome c in the IMS and 4 protons from the mitochondrial matrix.
  Evidence for the pathway: by similarity
